OptFlux repository model iIB700: Reactions with no subsystem (part 1 of 2)
Organism: Streptomyces coelicolor A3(2)
808 reactions and 671 genes.

1. R14
   RIB + ATP => R5P + ADP  (cytosol)
   Genes: SCO2748

2. R360
   RL5P <=> R5P  (cytosol)
   Genes: SCO0579

3. R361
   RL5P <=> R5P  (cytosol)
   Genes: SCO1224

4. R362
   RL5P <=> R5P  (cytosol)
   Genes: SCO2627

5. R363
   R1P <=> R5P  (cytosol)
   Genes: SCO7443

6. R364
   R5P + X5P <=> G3P + S7P  (cytosol)
   Genes: SCO1935

7. R260
   FDP <=> G3P + DHAP  (cytosol)
   Genes: SCO3649

8. R261
   DHAP <=> G3P  (cytosol)
   Genes: SCO1945

9. R262
   G3P + PI + NAD <=> NADH + 13PDG  (cytosol)
   Genes: SCO1947

10. R263
   G3P + PI + NAD <=> NADH + 13PDG  (cytosol)
   Genes: SCO7511

11. R264
   G3P + PI + NAD <=> NADH + 13PDG  (cytosol)
   Genes: SCO7040

12. R266
   13PDG + ADP <=> 3PG + ATP  (cytosol)
   Genes: SCO1946

13. R268
   3PG <=> 2PG  (cytosol)
   Genes: SCO4209

14. R269
   3PG <=> 2PG  (cytosol)
   Genes: SCO2576

15. R270
   3PG <=> 2PG  (cytosol)
   Genes: SCO6818

16. R271
   2PG <=> PEP  (cytosol)
   Genes: SCO3096

17. R272
   2PG <=> PEP  (cytosol)
   Genes: SCO7638

18. R273
   PEP + ADP => PYR + ATP  (cytosol)
   Genes: SCO2014

19. R275
   PYR + LIPO => ADLIPO + CO2  (cytosol)
   Genes: SCO2183

20. R279
   COA + ADLIPO => DLIPO + ACCOA  (cytosol)
   Genes: SCO3815 and SCO3829

21. R179
   2A3KB + COA <=> ACCOA + GLY  (cytosol)
   Genes: SCO6800

22. R283
   ACCOA + OA => COA + CIT  (cytosol)
   Genes: SCO2736

23. R286
   CIT <=> ICIT  (cytosol)
   Genes: SCO5999

24. R287
   ICIT + NADP => NADPH + AKG + CO2  (cytosol)
   Genes: SCO7000

25. R90
   GABA + AKG => SUCCSAL + GLU  (cytosol)
   Genes: SCO5676

26. R89
   GLU => GABA + CO2  (cytosol)
   Genes: SCO3416

27. R173
   bALA + AKG <=> MALONATES + GLU  (cytosol)
   Genes: SCO5676

28. R209
   AKG + TYR <=> 4HPP + GLU  (cytosol)
   Genes: SCO4645

29. R210
   AKG + TYR <=> 4HPP + GLU  (cytosol)
   Genes: SCO4984

30. R211
   AKG + TYR <=> 4HPP + GLU  (cytosol)
   Genes: SCO5136

31. R212
   AKG + TYR <=> 4HPP + GLU  (cytosol)
   Genes: SCO6222

32. R213
   AKG + TYR <=> 4HPP + GLU  (cytosol)
   Genes: SCO1859

33. R214
   AKG + TYR <=> 4HPP + GLU  (cytosol)
   Genes: SCO2053

34. R215
   4HPP + O2 => HOMOGEN + CO2  (cytosol)
   Genes: SCO2927

35. R216
   HOMOGEN + O2 => MACAC  (cytosol)
   Genes: SCO1715

36. R217
   MACAC <=> FUACAC  (cytosol)

37. R218
   FUACAC => FUM + ACTAC  (cytosol)
   Genes: SCO4580

38. R149
   ACTAC + ATP + COA => AACCOA + AMP + PPi  (cytosol)
   Genes: SCO1393

39. R150
   ACTAC + SUCCOA <=> SUCC + AACCOA  (cytosol)
   Genes: SCO6703 and SCO6702

40. R336
   AACCOA + NADPH <=> SHYDROXYBUTANOYL + NADP  (cytosol)
   Genes: SCO3834

41. R337
   AACCOA + NADPH <=> SHYDROXYBUTANOYL + NADP  (cytosol)
   Genes: SCO5385

42. R338
   AACCOA + NADPH <=> SHYDROXYBUTANOYL + NADP  (cytosol)
   Genes: SCO0984

43. R339
   AACCOA + NADPH <=> SHYDROXYBUTANOYL + NADP  (cytosol)
   Genes: SCO1591

44. R340
   AACCOA + NADPH <=> SHYDROXYBUTANOYL + NADP  (cytosol)
   Genes: SCO6297

45. R341
   AACCOA + NADPH <=> SHYDROXYBUTANOYL + NADP  (cytosol)
   Genes: SCO6732

46. R342
   AACCOA + NADPH <=> SHYDROXYBUTANOYL + NADP  (cytosol)
   Genes: SCO6789

47. R343
   CROTONOYLCOA <=> SHYDROXYBUTANOYL  (cytosol)
   Genes: SCO6732

48. R344
   CROTONOYLCOA <=> SHYDROXYBUTANOYL  (cytosol)
   Genes: SCO6789

49. R345
   CROTONOYLCOA <=> SHYDROXYBUTANOYL  (cytosol)
   Genes: SCO0364

50. R346
   CROTONOYLCOA <=> SHYDROXYBUTANOYL  (cytosol)
   Genes: SCO4930

51. R347
   CROTONOYLCOA <=> SHYDROXYBUTANOYL  (cytosol)
   Genes: SCO5144

52. R348
   RHYDROXYBUTANOYL <=> SHYDROXYBUTANOYL  (cytosol)
   Genes: SCO6732

53. R349
   RHYDROXYBUTANOYL <=> SHYDROXYBUTANOYL  (cytosol)
   Genes: SCO6789

54. R668
   2 ACCOA <=> COA + AACCOA  (cytosol)
   Genes: SCO5399

55. R669
   AACCOA + 2 NADH <=> 2 NAD + C040COA  (cytosol)
   Genes: ((SCO0984 or SCO1591 or SCO6297) and (SCO0364 or SCO4930 or SCO5144)) or SCO6732 or SCO6789

56. R670
   AACCOA + ACCOA + 4 NADH <=> 4 NAD + C060COA + COA  (cytosol)
   Genes: (SCO0984 or SCO1591 or SCO6297 or SCO6732 or SCO6789) and (SCO0364 or SCO4930 or SCO5144 or SCO6732 or SCO6789) and (SCO1324 or SCO3079 or SCO4502 or SCO6701 or SCO6731 or SCO6788 or SCO6967)

57. R805
   C060COA + FAD => FADH2 + CDA_int1  (cytosol)
   Genes: SCO3247

58. R806
   CDA_int1 + FADH2 + O2 => EPOXY + FAD  (cytosol)
   Genes: SCO3245

59. R813
   EPOXY + THR + 2 TRP + 3 ASP + GLY + SER + NRP1 + NRP2 + NRP3 => CDA  (cytosol)
   Genes: SCO3230 and SCO3231 and SCO3232

60. R671
   AACCOA + 2 ACCOA + 6 NADH <=> 6 NAD + C080COA + 2 COA  (cytosol)
   Genes: (SCO0984 or SCO1591 or SCO6297 or SCO6732 or SCO6789) and (SCO0364 or SCO4930 or SCO5144 or SCO6732 or SCO6789) and (SCO1324 or SCO3079 or SCO4502 or SCO6701 or SCO6731 or SCO6788 or SCO6967)

61. R293
   ADP + PI + SUCCOA <=> ATP + SUCC + COA  (cytosol)
   Genes: SCO4809 and SCO4808

62. R294
   ADP + PI + SUCCOA <=> ATP + SUCC + COA  (cytosol)
   Genes: SCO6586 and SCO6585

63. R411
   SUCC + MK + 2 H <=> FUM + MKH2  (cytosol)
   Genes: SCO0923 and SCO4856 and SCO5107 and SCO7109 and SCO0922 and SCO4855 and SCO5106 and SCO0924 and SCO4858 and SCO4857

64. R295
   FUM <=> MAL  (cytosol)
   Genes: SCO5044

65. R296
   FUM <=> MAL  (cytosol)
   Genes: SCO5042

66. R297
   MAL + NAD <=> NADH + OA  (cytosol)
   Genes: SCO4827

67. R284
   ACCOA + OA => COA + CIT  (cytosol)
   Genes: SCO4388

68. R298
   CIT => AC + OA  (cytosol)
   Genes: SCO2033

69. R300
   ATP + AC + COA => AMP + PPi + ACCOA  (cytosol)
   Genes: SCO3563

70. R285
   ACCOA + OA => COA + CIT  (cytosol)
   Genes: SCO5832

71. R299
   CIT => AC + OA  (cytosol)
   Genes: SCO6471

72. R301
   ATP + AC + COA => AMP + PPi + ACCOA  (cytosol)
   Genes: SCO5983

73. R313
   ACCOA + ATP + CO2 <=> MALCOA + ADP + PI  (cytosol)
   Genes: SCO2445

74. R335
   OPCOA + O2 + NADPH <=> MALCOA + NADP  (cytosol)

75. R652
   MALCOA + ACP => MALACP + COA  (cytosol)
   Genes: SCO2387 and (SCO0549 or SCO1267 or SCO2389 or SCO3249 or SCO5887)

76. R654
   ACACP + 4 MALACP + 8 NADPH => 8 NADP + C100000ACP + 4 CO2 + 4 ACP  (cytosol)
   Genes: (SCO0548 or SCO1266 or SCO1271 or SCO2388 or SCO2390 or SCO3246 or SCO3248 or SCO5886 or SCO5888 or SCO6564) and (SCO0330 or SCO1246 or SCO1815 or SCO1831 or SCO4681) and SCO1814

77. R653
   ACCOA + ACP => ACACP + COA  (cytosol)
   Genes: (SCO0548 or SCO1266 or SCO1271 or SCO2388 or SCO2390 or SCO3246 or SCO3248 or SCO5886 or SCO5888 or SCO6564) and (SCO0549 or SCO1267 or SCO2389 or SCO3249 or SCO5887)

78. R655
   ACACP + 5 MALACP + 10 NADPH => 10 NADP + C120ACP + 5 CO2 + 5 ACP  (cytosol)
   Genes: (SCO0548 or SCO1266 or SCO1271 or SCO2388 or SCO2390 or SCO3246 or SCO3248 or SCO5886 or SCO5888 or SCO6564) and (SCO0330 or SCO1246 or SCO1815 or SCO1831 or SCO4681) and SCO1814

79. R663
   PROPIONYLCOA + ACP => PROPIONYLACP + COA  (cytosol)
   Genes: SCO2387 and (SCO0549 or SCO1267 or SCO2389 or SCO3249 or SCO5887)

80. R664
   PROPIONYLACP + 6 MALACP + 12 NADPH => 12 NADP + C150ACP + 6 CO2 + 6 ACP  (cytosol)
   Genes: (SCO0548 or SCO1266 or SCO1271 or SCO2388 or SCO2390 or SCO3246 or SCO3248 or SCO5886 or SCO5888 or SCO6564) and (SCO0330 or SCO1246 or SCO1815 or SCO1831 or SCO4681) and SCO1814

81. R760
   ACP => 4PPNTE  (cytosol)
   Genes: SCO0046

82. R757
   4PPNTE + ATP => PPi + DPCOA  (cytosol)
   Genes: SCO5568

83. R758
   DPCOA + ATP => ADP + COA  (cytosol)
   Genes: SCO1996

84. R792
   0.188 NAD + 0.168 NADP + 0.163 COA + 0.012 ACP + 0.146 MK + 0.281 THF + 0.274 FMN + 0.159 FAD => SMALLMOLECULES  (cytosol)

85. R793
   0.412 Protein + 0.167 RNA + 0.036 DNA + 0.027 PHOSPHOLIPID + 0.018 TAG + 0.03 SMALLMOLECULES + 0.11 PEPTIDOGLYCAN + 0.044 CARBOHYDRATE + 0.066 TEICH + 47 ATP => BIOMASS + 47 ADP + 47 PI  (cytosol)

86. R672
   GL3P + 0.094 C140ACP + 0.294 C150ACP + 0.262 C160ACP + 0.293 C170ACP + 0.057 C181ACP => AGL3P + ACP  (cytosol)

87. R675
   AGL3P + 0.094 C140ACP + 0.294 C150ACP + 0.262 C160ACP + 0.293 C170ACP + 0.057 C181ACP => PA + ACP  (cytosol)
   Genes: SCO1228

88. R678
   PA + CTP <=> CDPDG + PPi  (cytosol)
   Genes: SCO5628

89. R679
   CDPDG + SER <=> CMP + PS  (cytosol)
   Genes: SCO6467

90. R680
   PS => PE + CO2  (cytosol)
   Genes: SCO6468

91. R790
   1.089 PE + 0.25 PG + 0.052 CL => PHOSPHOLIPID  (cytosol)

92. R682
   CDPDG + GL3P <=> CMP + PGP  (cytosol)
   Genes: SCO1389

93. R683
   CDPDG + GL3P <=> CMP + PGP  (cytosol)
   Genes: SCO1527

94. R684
   CDPDG + GL3P <=> CMP + PGP  (cytosol)
   Genes: SCO5753

95. R685
   PGP => PI + PG  (cytosol)

96. R686
   CDPDG + PG => CMP + CL  (cytosol)

97. R676
   AGL3P + 0.094 C140ACP + 0.294 C150ACP + 0.262 C160ACP + 0.293 C170ACP + 0.057 C181ACP => PA + ACP  (cytosol)
   Genes: SCO1566

98. R677
   AGL3P + 0.094 C140ACP + 0.294 C150ACP + 0.262 C160ACP + 0.293 C170ACP + 0.057 C181ACP => PA + ACP  (cytosol)
   Genes: SCO2122

99. R673
   DHAP + 0.094 C140ACP + 0.294 C150ACP + 0.262 C160ACP + 0.293 C170ACP + 0.057 C181ACP => ADHAP + ACP  (cytosol)

100. R674
   ADHAP + NADPH => AGL3P + NADP  (cytosol)

101. R787
   1.244 GL3P + 0.05 C140ACP + 1.677 C150ACP + 0.421 C160ACP + 1.57 C170ACP + 0.014 C181ACP => TAG + 3.732 ACP + 1.244 PI  (cytosol)

102. R665
   PROPIONYLACP + 7 MALACP + 14 NADPH => 14 NADP + C170ACP + 7 CO2 + 7 ACP  (cytosol)
   Genes: (SCO0548 or SCO1266 or SCO1271 or SCO2388 or SCO2390 or SCO3246 or SCO3248 or SCO5886 or SCO5888 or SCO6564) and (SCO0330 or SCO1246 or SCO1815 or SCO1831 or SCO4681) and SCO1814

103. R656
   ACACP + 6 MALACP + 12 NADPH => 12 NADP + C140ACP + 6 CO2 + 6 ACP  (cytosol)
   Genes: (SCO0548 or SCO1266 or SCO1271 or SCO2388 or SCO2390 or SCO3246 or SCO3248 or SCO5886 or SCO5888 or SCO6564) and (SCO0330 or SCO1246 or SCO1815 or SCO1831 or SCO4681) and SCO1814

104. R657
   ACACP + 6 MALACP + 11 NADPH => 11 NADP + C141ACP + 6 CO2 + 6 ACP  (cytosol)
   Genes: (SCO0548 or SCO1266 or SCO1271 or SCO2388 or SCO2390 or SCO3246 or SCO3248 or SCO5886 or SCO5888 or SCO6564) and (SCO0330 or SCO1246 or SCO1815 or SCO1831 or SCO4681) and SCO1814

105. R658
   ACACP + 7 MALACP + 14 NADPH => 14 NADP + C160ACP + 7 CO2 + 7 ACP  (cytosol)
   Genes: (SCO0548 or SCO1266 or SCO1271 or SCO2388 or SCO2390 or SCO3246 or SCO3248 or SCO5886 or SCO5888 or SCO6564) and (SCO0330 or SCO1246 or SCO1815 or SCO1831 or SCO4681) and SCO1814

106. R659
   ACACP + 7 MALACP + 13 NADPH => 13 NADP + C161ACP + 7 CO2 + 7 ACP  (cytosol)
   Genes: (SCO0548 or SCO1266 or SCO1271 or SCO2388 or SCO2390 or SCO3246 or SCO3248 or SCO5886 or SCO5888 or SCO6564) and (SCO0330 or SCO1246 or SCO1815 or SCO1831 or SCO4681) and SCO1814

107. R660
   ACACP + 8 MALACP + 16 NADPH => 16 NADP + C180ACP + 8 CO2 + 8 ACP  (cytosol)
   Genes: (SCO0548 or SCO1266 or SCO1271 or SCO2388 or SCO2390 or SCO3246 or SCO3248 or SCO5886 or SCO5888 or SCO6564) and (SCO0330 or SCO1246 or SCO1815 or SCO1831 or SCO4681) and SCO1814

108. R661
   ACACP + 8 MALACP + 15 NADPH => 15 NADP + C181ACP + 8 CO2 + 8 ACP  (cytosol)
   Genes: (SCO0548 or SCO1266 or SCO1271 or SCO2388 or SCO2390 or SCO3246 or SCO3248 or SCO5886 or SCO5888 or SCO6564) and (SCO0330 or SCO1246 or SCO1815 or SCO1831 or SCO4681) and SCO1814

109. R662
   ACACP + 8 MALACP + 14 NADPH => 14 NADP + C182ACP + 8 CO2 + 8 ACP  (cytosol)
   Genes: (SCO0548 or SCO1266 or SCO1271 or SCO2388 or SCO2390 or SCO3246 or SCO3248 or SCO5886 or SCO5888 or SCO6564) and (SCO0330 or SCO1246 or SCO1815 or SCO1831 or SCO4681) and SCO1814

110. R666
   ACACP + 2 MALACP + 4 NADPH => 4 NADP + C060ACP + 2 CO2 + 2 ACP  (cytosol)
   Genes: (SCO0548 or SCO1266 or SCO1271 or SCO2388 or SCO2390 or SCO3246 or SCO3248 or SCO5886 or SCO5888 or SCO6564) and (SCO0330 or SCO1246 or SCO1815 or SCO1831 or SCO4681) and SCO1814

111. R667
   C060ACP + COA => C060COA + ACP  (cytosol)
   Genes: SCO2387 and (SCO0549 or SCO1267 or SCO2389 or SCO3249 or SCO5887)

112. R794
   8 MALCOA => C16H17O8 + 8 COA + 8 CO2  (cytosol)
   Genes: SCO5082 and SCO5084 and SCO5085 and SCO5087 and SCO5088 and SCO5089

113. R795
   C16H17O8 + NADPH => C16H20O9 + NADP  (cytosol)
   Genes: SCO5086

114. R796
   C16H20O9 => C16H16O7  (cytosol)
   Genes: SCO5090

115. R797
   C16H16O7 => C16H14O6_1  (cytosol)
   Genes: SCO5091

116. R798
   C16H14O6_1 + 2 NADPH => C16H16O5 + 2 NADP  (cytosol)

117. R799
   C16H16O5 + 0.5 O2 + NAD => C16H14O6_2 + NADH  (cytosol)
   Genes: SCO5076 and SCO5077 and SCO5078 and SCO5079 and SCO5080 and SCO5081

118. R800
   2 C16H14O6_2 + NAD => C32H26O12 + NADH  (cytosol)
   Genes: SCO5092

119. R801
   C32H26O12 + O2 => ACT  (cytosol)
   Genes: SCO5081

120. R387
   ACCOA + GLX => COA + MAL  (cytosol)
   Genes: SCO6243

121. R311
   MAL + NAD => CO2 + NADH + PYR  (cytosol)
   Genes: SCO2951

122. R276
   PYR + LIPO => ADLIPO + CO2  (cytosol)
   Genes: SCO2371

123. R277
   PYR + LIPO => ADLIPO + CO2  (cytosol)
   Genes: SCO7124

124. R278
   PYR + LIPO => ADLIPO + CO2  (cytosol)
   Genes: SCO1270 and SCO1269

125. R307
   PYR + ATP + PI => PEP + AMP + PPi  (cytosol)
   Genes: SCO0208

126. R274
   PEP + ADP => PYR + ATP  (cytosol)
   Genes: SCO5423

127. R308
   PYR + ATP + PI => PEP + AMP + PPi  (cytosol)
   Genes: SCO2494

128. R384
   PEP + CO2 + GDP => OA + GTP  (cytosol)
   Genes: SCO4979

129. R464
   OA + GLU <=> ASP + AKG  (cytosol)
   Genes: SCO4645

130. R98
   ORN + AKG => GLUGSAL + GLU  (cytosol)
   Genes: SCO1223

131. R95
   GLUGSAL + NAD => NADH + GLU  (cytosol)
   Genes: SCO5520

132. R219
   PHE + AKG <=> PHPYR + GLU  (cytosol)
   Genes: SCO4645

133. R220
   PHE + AKG <=> PHPYR + GLU  (cytosol)
   Genes: SCO4984

134. R221
   PHE + AKG <=> PHPYR + GLU  (cytosol)
   Genes: SCO5136

135. R222
   PHE + AKG <=> PHPYR + GLU  (cytosol)
   Genes: SCO6222

136. R223
   PHE + AKG <=> PHPYR + GLU  (cytosol)
   Genes: SCO1859

137. R224
   PHE + AKG <=> PHPYR + GLU  (cytosol)
   Genes: SCO2053

138. R225
   PHE + AKG <=> PHPYR + GLU  (cytosol)
   Genes: SCO3944

139. R419
   GLU + NH3 + ATP => GLN + ADP + PI  (cytosol)
   Genes: SCO1613

140. R93
   GLN => GLU + NH3  (cytosol)
   Genes: SCO7049

141. R420
   GLU + NH3 + ATP => GLN + ADP + PI  (cytosol)
   Genes: SCO2198

142. R423
   AKG + GLN + NADH <=> NAD + 2 GLU  (cytosol)
   Genes: SCO2026 and SCO2025

143. R421
   GLU + NH3 + ATP => GLN + ADP + PI  (cytosol)
   Genes: SCO2210

144. R424
   AKG + GLN + NADH <=> NAD + 2 GLU  (cytosol)
   Genes: SCO1977

145. R422
   GLU + NH3 + ATP => GLN + ADP + PI  (cytosol)
   Genes: SCO2241

146. R435
   GLN + 2 ATP + CO2 => GLU + CAP + 2 ADP + PI  (cytosol)
   Genes: SCO1483 and SCO1484

147. R100
   ORN + CAP <=> CITR + PI  (cytosol)
   Genes: SCO5976

148. R436
   CITR + ASP + ATP <=> AMP + PPi + ARGSUCC  (cytosol)
   Genes: SCO7036

149. R437
   ARGSUCC <=> FUM + ARG  (cytosol)
   Genes: SCO1570

150. R96
   ARG => CITR + NH3  (cytosol)
   Genes: SCO0613

151. R97
   ARG => CITR + NH3  (cytosol)
   Genes: SCO5975

152. R786
   1.35 ALA + 0.352 ARG + 0.394 ASN + 0.391 ASP + 0.165 CYS + 0.382 GLN + 0.379 GLU + 2.015 GLY + 0.131 HIS + 0.477 ILE + 0.742 LEU + 0.499 LYS + 0.221 MET + 0.238 PHE + 0.422 PRO + 0.459 SER + 0.465 THR + 0.059 TRP + 0.159 TYR + 0.797 VAL + 40 ATP => 40 ADP + 40 PI + Protein  (cytosol)
   Genes: SCO5547 and SCO5547 and SCO3795 and SCO3795 and SCO1501 and SCO1531 and SCO2504 and SCO3961 and SCO3792 and SCO1473 and SCO1663 and SCO4235 and SCO2571 and SCO2076 and SCO2615 and SCO1508 and SCO5699 and SCO3304 and SCO4839 and SCO1595 and SCO1594 and SCO1818

153. R591
   SAICAR <=> FUM + AICAR  (cytosol)
   Genes: SCO1254

154. R592
   AICAR + FTHF <=> THF + PRFICA  (cytosol)
   Genes: SCO4814

155. R593
   PRFICA <=> IMP  (cytosol)
   Genes: SCO4814

156. R638
   IMP + GTP + ASP => GDP + PI + ASUC  (cytosol)
   Genes: SCO3629

157. R639
   ASUC <=> FUM + AMP  (cytosol)
   Genes: SCO1254

158. R721
   ASP + FUM => ISUCC + SUCC  (cytosol)
   Genes: SCO3382

159. R171
   ISUCC => OA + NH3  (cytosol)

160. R465
   OA + GLU <=> ASP + AKG  (cytosol)
   Genes: SCO4984

161. R99
   ORN + AKG => GLUGSAL + GLU  (cytosol)
   Genes: SCO1284

162. R428
   GLUGSAL <=> P5C  (cytosol)

163. R94
   P5C + NAD => NADH + GLU  (cytosol)
   Genes: SCO5520

164. R425
   AKG + NH3 + NADPH <=> GLU + NADP  (cytosol)
   Genes: SCO4683

165. R426
   GLU + ATP => ADP + GLUP  (cytosol)
   Genes: SCO2587

166. R427
   GLUP + NADPH => NADP + PI + GLUGSAL  (cytosol)
   Genes: SCO2585

167. R430
   GLU + ACCOA => COA + NAGLU  (cytosol)

168. R431
   NAGLU + ATP => ADP + NAGLUP  (cytosol)
   Genes: SCO1578

169. R432
   NAGLUP + NADPH => NADP + PI + NAGLUS  (cytosol)
   Genes: SCO1580

170. R433
   NAGLUS + GLU => AKG + NAORN  (cytosol)
   Genes: SCO1577

171. R181
   CADA + AKG => PIPER + GLU  (cytosol)

172. R434
   NAORN + GLU => ORN + NAGLU  (cytosol)
   Genes: SCO1579

173. R101
   ORN => PTRSC + CO2  (cytosol)
   Genes: SCO6035

174. R102
   PTRSC + SAM => SPRMD + 5MTA  (cytosol)
   Genes: SCO2455

175. R445
   OIVAL + GLU => AKG + VAL  (cytosol)
   Genes: SCO5523

176. R183
   AMINOVAL + AKG => GLUTSEMI + GLU  (cytosol)

177. R184
   GLUTSEMI + NAD => GLUT + NADH  (cytosol)

178. R185
   GLUT + ATP + COA => GLUTCOA + ADP + PI  (cytosol)

179. R186
   GLUTCOA + 2 NAD => AACCOA + 2 NADH  (cytosol)

180. R446
   OIVAL + GLU => AKG + VAL  (cytosol)
   Genes: SCO1546

181. R288
   AKG + LIPO => SDLIPO + CO2  (cytosol)
   Genes: SCO5281

182. R289
   SDLIPO + COA => DLIPO + SUCCOA  (cytosol)
   Genes: SCO2181

183. R280
   DLIPO + NAD => LIPO + NADH  (cytosol)
   Genes: SCO0884

184. R106
   OXOMETHYLPENTANOATE + LIPO => 2MBUTLIPO + CO2  (cytosol)
   Genes: SCO3817 and SCO3816

185. R108
   COA + 2MBUTLIPO => DLIPO + 2MBUTCOA  (cytosol)
   Genes: SCO3815 and SCO3829

186. R109
   2MBUTCOA + MK => 2MBECOA + MKH2  (cytosol)
   Genes: SCO1690

187. R112
   2MBECOA => HMBUTCOA  (cytosol)
   Genes: SCO0364

188. R117
   HMBUTCOA + NAD => MAACCOA + NADH  (cytosol)
   Genes: SCO6789

189. R121
   MAACCOA + COA => PROPIONYLCOA + ACCOA  (cytosol)
   Genes: SCO1324

190. R388
   ACCOA + GLX => COA + MAL  (cytosol)
   Genes: SCO0983

191. R312
   MAL + NAD => CO2 + NADH + PYR  (cytosol)
   Genes: SCO5261

192. R309
   LAC + NAD <=> PYR + NADH  (cytosol)
   Genes: SCO2118

193. R310
   LLAC + NAD <=> PYR + NADH  (cytosol)

194. R314
   PYR + MK => MKH2 + AC + CO2  (cytosol)
   Genes: SCO6155

195. R302
   ATP + AC + COA => AMP + PPi + ACCOA  (cytosol)
   Genes: SCO6195

196. R457
   ACCOA + OIVAL => COA + IPPMAL  (cytosol)
   Genes: SCO2528

197. R459
   IPPMAL <=> CBHCAP  (cytosol)
   Genes: SCO5553 and SCO5554

198. R460
   CBHCAP + NAD => NADH + OICAP  (cytosol)
   Genes: SCO5522

199. R461
   OICAP => MOP + CO2  (cytosol)

200. R139
   MOP + LIPO => 3MBUTLIPO + CO2  (cytosol)
   Genes: SCO3817 and SCO3816

201. R141
   COA + 3MBUTLIPO => DLIPO + 3MBUTCOA  (cytosol)
   Genes: SCO3815 and SCO3829

202. R142
   3MBUTCOA + MK => 3MBECOA + MKH2  (cytosol)
   Genes: SCO1690

203. R146
   3MBECOA + ATP + CO2 => MGLUTCOA + ADP + PI  (cytosol)
   Genes: SCO2777 and SCO2776

204. R147
   MGLUTCOA => HMGLUTCOA  (cytosol)

205. R148
   HMGLUTCOA => ACCOA + ACTAC  (cytosol)
   Genes: SCO2778

206. R458
   ACCOA + OIVAL => COA + IPPMAL  (cytosol)
   Genes: SCO5529

207. R498
   SER + ACCOA => COA + ASER  (cytosol)

208. R499
   ASER + H2S => CYS + AC  (cytosol)
   Genes: SCO1028

209. R318
   AC + ATP => ACETYLP + ADP  (cytosol)
   Genes: SCO5424

210. R319
   ACETYLP + COA => ACCOA + PI  (cytosol)
   Genes: SCO5425

211. R501
   ACCOA + HSER <=> COA + OAHSER  (cytosol)

212. R502
   CYS + OAHSER => LLCT + AC  (cytosol)
   Genes: SCO4958

213. R490
   LLCT => HCYS + PYR + NH3  (cytosol)

214. R491
   HCYS + MTHPTGLU <=> THPTGLU + MET  (cytosol)
   Genes: SCO0985

215. R492
   HCYS + MTHF <=> THF + MET  (cytosol)
   Genes: SCO1657

216. R508
   MET + ATP => PPi + PI + SAM  (cytosol)
   Genes: SCO1476

217. R188
   THF + SAP => METTHF + NH3 + DHLIPOYLPROTEIN  (cytosol)
   Genes: SCO5472

218. R191
   DHLIPOYLPROTEIN + NAD => NADH + LIPOYLPROTEIN  (cytosol)
   Genes: SCO0884

219. R190
   GLY + LIPOYLPROTEIN => SAP + CO2  (cytosol)
   Genes: SCO1378

220. R192
   DHLIPOYLPROTEIN + NAD => NADH + LIPOYLPROTEIN  (cytosol)
   Genes: SCO2180

221. R193
   DHLIPOYLPROTEIN + NAD => NADH + LIPOYLPROTEIN  (cytosol)
   Genes: SCO4919

222. R189
   THF + SER <=> GLY + METTHF  (cytosol)
   Genes: SCO5470

223. R497
   THF + SER <=> GLY + METTHF  (cytosol)
   Genes: SCO4837

224. R585
   PRAM + ATP + GLY <=> ADP + PI + GAR  (cytosol)
   Genes: SCO4068

225. R586
   GAR + FTHF => THF + FGAR  (cytosol)
   Genes: SCO4813

226. R587
   FGAR + ATP + GLN => GLU + ADP + PI + FGAM  (cytosol)
   Genes: SCO4078 and SCO4079 and SCO4077

227. R588
   FGAM + ATP => ADP + PI + AIR  (cytosol)
   Genes: SCO4087

228. R589
   AIR + CO2 + ATP => CAIR + ADP + PI  (cytosol)
   Genes: SCO3059 and SCO3060

229. R590
   CAIR + ATP + ASP <=> ADP + PI + SAICAR  (cytosol)
   Genes: SCO4071

230. R455
   OXOMETHYLPENTANOATE + GLU => AKG + ILE  (cytosol)
   Genes: SCO5523

231. R291
   AKG + 2 FERI + COA <=> CO2 + 2 FERO + SUCCOA  (cytosol)
   Genes: SCO6270 and SCO6269

232. R231
   H2SO3 + 6 FERO => H2S + 6 FERI  (cytosol)
   Genes: SCO6102

233. R292
   AKG + 2 FERI + COA <=> CO2 + 2 FERO + SUCCOA  (cytosol)
   Genes: SCO4594 and SCO4595

234. R238
   NO2 + 6 FERO => NH3 + 6 FERI  (cytosol)
   Genes: SCO6102

235. R418
   2 FERO + NADP <=> 2 FERI + NADPH  (cytosol)
   Genes: SCO0681

236. R132
   RMMALONYLCOA <=> SUCCOA  (cytosol)
   Genes: SCO6833

237. R133
   RMMALONYLCOA <=> SUCCOA  (cytosol)
   Genes: SCO4800

238. R134
   RMMALONYLCOA <=> SUCCOA  (cytosol)
   Genes: SCO6472

239. R135
   RMMALONYLCOA <=> SUCCOA  (cytosol)
   Genes: SCO4869

240. R136
   RMMALONYLCOA <=> SUCCOA  (cytosol)
   Genes: SCO5415

241. R137
   RMMALONYLCOA <=> SUCCOA  (cytosol)
   Genes: SCO6832

242. R480
   TETRAHYDRODIPICOLINATE + SUCCOA => SAOPIM + COA  (cytosol)
   Genes: SCO1916

243. R481
   SAOPIM + GLU => SDAPIM + AKG  (cytosol)
   Genes: SCO1577

244. R466
   OA + GLU <=> ASP + AKG  (cytosol)
   Genes: SCO5136

245. R467
   OA + GLU <=> ASP + AKG  (cytosol)
   Genes: SCO6222

246. R541
   PHPYR + GLU <=> AKG + PHE  (cytosol)
   Genes: SCO4645

247. R542
   PHPYR + GLU <=> AKG + PHE  (cytosol)
   Genes: SCO4984

248. R543
   PHPYR + GLU <=> AKG + PHE  (cytosol)
   Genes: SCO5136

249. R544
   PHPYR + GLU <=> AKG + PHE  (cytosol)
   Genes: SCO6222

250. R778
   ICHOR + AKG => SHCHC + PYR + CO2  (cytosol)

251. R383
   PYR + ATP + CO2 => ADP + OA + PI  (cytosol)
   Genes: SCO0546

252. R438
   2 PYR => ACLAC + CO2  (cytosol)
   Genes: SCO5512 and SCO5513

253. R440
   ACLAC + NADPH => NADP + DHMVA  (cytosol)
   Genes: SCO5514

254. R442
   DHMVA => OIVAL  (cytosol)
   Genes: SCO3345

255. R750
   OIVAL + METTHF => AKP + THF  (cytosol)
   Genes: SCO2256

256. R751
   AKP + NADPH => NADP + PANT  (cytosol)
   Genes: SCO6562

257. R753
   PANT + bALA + ATP => AMP + PPi + PNTO  (cytosol)
   Genes: SCO3383

258. R754
   PNTO + ATP => ADP + 4PPNTO  (cytosol)
   Genes: SCO4738

259. R755
   4PPNTO + CTP + CYS => CMP + PPi + 4PPNCYS  (cytosol)

260. R756
   4PPNCYS => CO2 + 4PPNTE  (cytosol)

261. R571
   METTHF + dUMP + FADH2 <=> THF + DTMP + FAD  (cytosol)
   Genes: SCO5743

262. R572
   DTMP + ATP <=> DTDP + ADP  (cytosol)

263. R573
   DTDP + ATP <=> DTTP + ADP  (cytosol)
   Genes: SCO2612

264. R784
   0.448 dATP + 1.169 dCTP + 0.448 DTTP + 1.169 dGTP + 4.4 ATP => 4.4 ADP + 4.4 PI + 3.236 PPi + DNA  (cytosol)
   Genes: SCO1380 and SCO1827 and SCO2003 and SCO2564 and SCO3541 and SCO3878 and SCO4067 and SCO4495 and SCO6084

265. R776
   THF + ATP + GLU <=> ADP + PI + THFG  (cytosol)
   Genes: SCO2614

266. R443
   DHMVA => OIVAL  (cytosol)
   Genes: SCO1176

267. R444
   DHMVA => OIVAL  (cytosol)
   Genes: SCO1888

268. R441
   ACLAC + NADPH => NADP + DHMVA  (cytosol)
   Genes: SCO7154

269. R439
   2 PYR => ACLAC + CO2  (cytosol)
   Genes: SCO2769

270. R448
   PYR + OBUT => ABUT + CO2  (cytosol)
   Genes: SCO5512 and SCO5513

271. R450
   ABUT + NADPH => NADP + DIHYDROXYMETHYLPENTANOATE  (cytosol)
   Genes: SCO5514

272. R452
   DIHYDROXYMETHYLPENTANOATE => OXOMETHYLPENTANOATE  (cytosol)
   Genes: SCO3345

273. R107
   OXOMETHYLPENTANOATE + LIPO => 2MBUTLIPO + CO2  (cytosol)
   Genes: SCO3831 and SCO3830

274. R456
   OXOMETHYLPENTANOATE + GLU => AKG + ILE  (cytosol)
   Genes: SCO1546

275. R105
   ILE + NAD => NADH + NH3 + OXOMETHYLPENTANOATE  (cytosol)
   Genes: SCO4089

276. R453
   DIHYDROXYMETHYLPENTANOATE => OXOMETHYLPENTANOATE  (cytosol)
   Genes: SCO1176

277. R454
   DIHYDROXYMETHYLPENTANOATE => OXOMETHYLPENTANOATE  (cytosol)
   Genes: SCO1888

278. R451
   ABUT + NADPH => NADP + DIHYDROXYMETHYLPENTANOATE  (cytosol)
   Genes: SCO7154

279. R449
   PYR + OBUT => ABUT + CO2  (cytosol)
   Genes: SCO2769

280. R476
   ASPSA + PYR => DIHYDRODIPICOLINATE  (cytosol)
   Genes: SCO5744

281. R479
   DIHYDRODIPICOLINATE + NADH + NADPH => NAD + NADP + TETRAHYDRODIPICOLINATE  (cytosol)
   Genes: SCO5739

282. R477
   ASPSA + PYR => DIHYDRODIPICOLINATE  (cytosol)
   Genes: SCO1912

283. R478
   ASPSA + PYR => DIHYDRODIPICOLINATE  (cytosol)
   Genes: SCO6292

284. R493
   PYR + NH3 + NADH <=> ALA + NAD  (cytosol)
   Genes: SCO1773

285. R711
   ALA <=> DALA  (cytosol)
   Genes: SCO4745

286. R712
   2 DALA + ATP => ALAALA + ADP + PI  (cytosol)
   Genes: SCO5560

287. R788
   1.007 UDPNAM [cytosol] + 1.197 UDPNAG [cytosol] + 1.9 ALAALA [cytosol] + 0.95 ALA [cytosol] + 1.14 MDAPIM [cytosol] + 1.014 DGLUTAMATE [cytosol] + 0.973 GLY [cytosol] + 5.026 ATP [cytosol] => PEPTIDOGLYCAN [cytosol] + 0.95 DALAxt [extra_organism] + 1.197 UDP [cytosol] + 1.007 UMP [cytosol] + 5.026 ADP [cytosol] + 5.026 PI [cytosol]
   Genes: SCO6060 and SCO2086 and SCO2089 and SCO2088 and SCO2087 and SCO2084 and SCO1326 and SCO7047

288. R559
   ATP + UMP <=> ADP + UDP  (cytosol)
   Genes: SCO1760

289. R818
   DALA + LAC + ATP => ALALAC + ADP + PI  (cytosol)

290. R689
   PYR + G3P => DX5P + CO2  (cytosol)
   Genes: SCO6768

291. R690
   DX5P + NADPH => MDE4P + NADP  (cytosol)
   Genes: SCO5694

292. R691
   MDE4P + CTP => CDPMDE + PPi  (cytosol)
   Genes: SCO4233

293. R692
   CDPMDE + ATP => 2PCDPMDE + ADP  (cytosol)
   Genes: SCO3148

294. R693
   2PCDPMDE => MDECPP + CMP  (cytosol)
   Genes: SCO4234

295. R694
   MDECPP + NADH => NAD + HMB4PP  (cytosol)
   Genes: SCO5696

296. R696
   HMB4PP + NADH => NAD + IPP  (cytosol)
   Genes: SCO5058

297. R697
   IPP <=> DMPP  (cytosol)
   Genes: SCO6750

298. R698
   DMPP + IPP => GPP + PPi  (cytosol)
   Genes: SCO5250

299. R700
   GPP + IPP => FPP + PPi  (cytosol)
   Genes: SCO5250

300. R702
   FPP + IPP => GGPP + PPi  (cytosol)
   Genes: SCO5250

301. R704
   GGPP + IPP => PPPP + PPi  (cytosol)
   Genes: SCO5250

302. R706
   PPPP + IPP => HPPP + PPi  (cytosol)

303. R707
   HPPP + IPP => HEPPP + PPi  (cytosol)
   Genes: SCO4583

304. R708
   HEPPP + IPP => OPP + PPi  (cytosol)
   Genes: SCO4583

305. R709
   OPP + IPP => NPP + PPi  (cytosol)

306. R782
   DHN + NPP => PPi + CO2 + DMK  (cytosol)

307. R783
   DMK + SAM => MKH2 + SAH  (cytosol)

308. R233
   NO3 + MKH2 => MK + NO2 + 2 H  (cytosol)
   Genes: SCO0216 and SCO0217 and SCO0218 and SCO0219

309. R4
   GL3P + MK => DHAP + MKH2  (cytosol)
   Genes: SCO1661

310. R681
   DHAP + NADH <=> GL3P + NAD  (cytosol)
   Genes: SCO5559

311. R5
   GL3P + MK => DHAP + MKH2  (cytosol)
   Genes: SCO7005 and SCO7006

312. R723
   ISUCC + DHAP => PI + QA  (cytosol)
   Genes: SCO2162

313. R724
   QA + PRPP => NACN + CO2 + PPi  (cytosol)
   Genes: SCO3381

314. R727
   NACN + ATP => PPi + NAAD  (cytosol)
   Genes: SCO2579

315. R728
   NAAD + ATP + NH3 => NAD + AMP + PPi  (cytosol)
   Genes: SCO0506

316. R729
   NAAD + ATP + GLN => NAD + AMP + PPi + GLU  (cytosol)
   Genes: SCO2238

317. R462
   MOP + GLU => AKG + LEU  (cytosol)
   Genes: SCO5523

318. R138
   LEU + NAD => NADH + NH3 + MOP  (cytosol)
   Genes: SCO4089

319. R140
   MOP + LIPO => 3MBUTLIPO + CO2  (cytosol)
   Genes: SCO3831 and SCO3830

320. R463
   MOP + GLU => AKG + LEU  (cytosol)
   Genes: SCO1546

321. R482
   SAOPIM + GLU => SDAPIM + AKG  (cytosol)
   Genes: SCO3658

322. R483
   SDAPIM => DAPIM + SUCC  (cytosol)
   Genes: SCO5139

323. R484
   DAPIM <=> MDAPIM  (cytosol)
   Genes: SCO5793

324. R485
   MDAPIM => LYS + CO2  (cytosol)
   Genes: SCO5353

325. R180
   LYS => CADA + CO2  (cytosol)
   Genes: SCO7311

326. R789
   0.518 POLYGP + 0.129 LYS + 0.129 UDPNAG + 0.129 ATP => TEICH + 0.129 UDP + 0.129 ADP + 0.129 PI  (cytosol)

327. R486
   MDAPIM => LYS + CO2  (cytosol)
   Genes: SCO6438

328. R495
   PHP + GLU => AKG + 3PSER  (cytosol)
   Genes: SCO4366

329. R496
   3PSER => PI + SER  (cytosol)
   Genes: SCO1808

330. R194
   SER => PYR + NH3  (cytosol)
   Genes: SCO5469

331. R817
   LAC + NAD <=> PYR + NADH  (cytosol)

332. R195
   SER => PYR + NH3  (cytosol)
   Genes: SCO4962

333. R506
   SER + HCYS => LLCT  (cytosol)
   Genes: SCO3077

334. R507
   LLCT => CYS + NH3 + OBUT  (cytosol)
   Genes: SCO3920

335. R196
   CYS => H2S + PYR + NH3  (cytosol)
   Genes: SCO3920

336. R500
   ASER + H2S => CYS + AC  (cytosol)
   Genes: SCO2910

337. R488
   CYS + OSLHSER => LLCT + SUCC  (cytosol)
   Genes: SCO1294

338. R489
   CYS + OSLHSER => LLCT + SUCC  (cytosol)
   Genes: SCO4958

339. R503
   OSLHSER + H2S => HCYS + SUCC  (cytosol)
   Genes: SCO4958

340. R504
   OAHSER + H2S => HCYS + AC  (cytosol)
   Genes: SCO4958

341. R187
   OBUT + O2 + PI => PROPIONYLP + CO2  (cytosol)

342. R321
   PROPIONYLP + COA => PROPIONYLCOA + PI  (cytosol)
   Genes: SCO5425

343. R128
   PROPIONYLCOA + CO2 + ATP => SMMALONYLCOA + ADP + PI  (cytosol)
   Genes: SCO4381 and SCO4380

344. R131
   RMMALONYLCOA <=> SMMALONYLCOA  (cytosol)

345. R323
   SMMALONYLCOA => PROPIONYLCOA + CO2  (cytosol)
   Genes: SCO5535

346. R129
   PROPIONYLCOA + CO2 + ATP => SMMALONYLCOA + ADP + PI  (cytosol)
   Genes: SCO2777 and SCO2776

347. R324
   SMMALONYLCOA => PROPIONYLCOA + CO2  (cytosol)
   Genes: SCO6284

348. R130
   PROPIONYLCOA + CO2 + ATP => SMMALONYLCOA + ADP + PI  (cytosol)
   Genes: SCO4921 and SCO4926

349. R328
   MK + PROPIONYLCOA => ACRCOA + MKH2  (cytosol)
   Genes: SCO1690

350. R331
   ACRCOA <=> HPCOA  (cytosol)
   Genes: SCO0364

351. R332
   ACRCOA <=> HPCOA  (cytosol)
   Genes: SCO4930

352. R333
   ACRCOA <=> HPCOA  (cytosol)
   Genes: SCO5144

353. R334
   HPCOA + NADP <=> OPCOA + NADPH  (cytosol)

354. R234
   NO3 + MKH2 => MK + NO2 + 2 H  (cytosol)
   Genes: SCO4947 and SCO4948 and SCO4949 and SCO4950